4-hydroxyphenylbutazone
Bos taurus, Comparative Toxicogenomics Database, MeSH C031232

Interactions in context:
- [SOD1 protein results in increased oxidation of Phenylbutazone] which results in increased chemical synthesis of 4-hydroxyphenylbutazone (PMID 26090772)
